Ligand: TNR
Organism: Homo sapiens
Protein name: Tenascin-R

Receptors in cell-cell communication lists:
1. SDC1 (Syndecan-1): listed by CellChatDB (via LIANA), CellChatDB v2, LIANA consensus, NicheNet v2, OmniPath ligrecextra; TENASCIN signalling; ecm-receptor; KEGG: hsa04512; stimulation
2. ITGA2B+ITGB3: listed by CellChatDB (via LIANA), CellChatDB v2, LIANA consensus, OmniPath ligrecextra; TENASCIN signalling; ecm-receptor; KEGG: hsa04512
3. ITGA8+ITGB1: listed by CellChatDB (via LIANA), CellChatDB v2, LIANA consensus, OmniPath ligrecextra; TENASCIN signalling; ecm-receptor; KEGG: hsa04512
4. ITGA9+ITGB1: listed by CellChatDB (via LIANA), CellChatDB v2, LIANA consensus, OmniPath ligrecextra; TENASCIN signalling; ecm-receptor; KEGG: hsa04512
5. ITGAV+ITGB3: listed by CellChatDB (via LIANA), CellChatDB v2, LIANA consensus, OmniPath ligrecextra; TENASCIN signalling; ecm-receptor; KEGG: hsa04512
6. ITGAV+ITGB6: listed by CellChatDB (via LIANA), CellChatDB v2, LIANA consensus, OmniPath ligrecextra; TENASCIN signalling; ecm-receptor; KEGG: hsa04512
7. SDC4 (Syndecan-4): listed by CellChatDB (via LIANA), CellChatDB v2, NicheNet v2, OmniPath ligrecextra; TENASCIN signalling; ecm-receptor; KEGG: hsa04512; stimulation
8. CNTN1 (Contactin-1): listed by ConnectomeDB2025; inferred from the human pair; PMID 16899820
9. ITGA2B (Integrin alpha-IIb): listed by NicheNet v2
10. ITGA8 (Integrin alpha-8): listed by NicheNet v2
11. ITGA9 (Integrin alpha-9): listed by NicheNet v2
12. ITGAV (Integrin alpha-V): listed by NicheNet v2
13. ITGB1 (Integrin beta-1): listed by NicheNet v2
14. ITGB3 (Integrin beta-3): listed by NicheNet v2
15. ITGB6 (Integrin beta-6): listed by NicheNet v2
16. PTPRZ1 (Receptor-type tyrosine-protein phosphatase zeta): listed by ConnectomeDB2025; inferred from the human pair; PMID 37356715